Reaction: L-methionine (S)-S-oxide (MNXM1106045) + Thioredoxin (MNXM741334) = Thioredoxin disulfide (MNXM729077) + L-methionine (MNXM738804) + H2O (WATER)
Mass and charge balanced.
Compounds:
- L-methionine (S)-S-oxide (MNXM1106045; chebi:58772), C5H11NO3S, charge 0, SMILES C[S@](=O)CC[C@H]([NH3+])C(=O)[O-]
- Thioredoxin (MNXM741334; keggC:C00342), C10H14N4O4S2*4, charge 0, SMILES [*]N[C@@H](CS)C(=O)N[C@@H]([*])C(=O)N[C@@H]([*])C(=O)N[C@@H](CS)C([*])=O
- Thioredoxin disulfide (MNXM729077; keggC:C00343), C10H12N4O4S2*4, charge 0, SMILES [*]N[C@H]1CSSC[C@@H](C([*])=O)NC(=O)[C@H]([*])NC(=O)[C@H]([*])NC1=O
- L-methionine (MNXM738804; chebi:57844), C5H11NO2S, charge 0, SMILES CSCC[C@H]([NH3+])C(=O)[O-]
- H2O (WATER; mnx:WATER), H2O, charge 0, SMILES [H]O[H]

The same reaction in each source database:
- KEGG: L-Methionine + Thioredoxin disulfide + H2O <=> L-Methionine (S)-S-oxide + Thioredoxin

Names: L-methionine:thioredoxin-disulfide S-oxidoreductase; peptide-methionine (S)-S-oxide reductase; L-methionine (S)-S-oxide reductase
EC numbers: 1.8.4.11 (peptide-methionine (S)-S-oxide reductase); 1.8.4.13 (L-methionine (S)-S-oxide reductase)
Source identifiers: KEGG R07606
MetaNetX MNXR151915
